Compound: 2,2',3,3',4',5,5'-Heptachloro-4-biphenylol
KEGG compound C14726

Properties
* Formula: C12H3Cl7O
* Exact mass: 407.8004
* Mol weight: 411.31

Cross-references
* CAS: 158076-64-3
* PubChem: 17395725
* ChEBI: 34194
* NIKKAJI: J1.807.344G
